Curated chemical-gene interactions, Comparative Toxicogenomics Database
Organism: Homo sapiens

Interactions in context:
- the compound binds to and results in decreased activity of ADRB1 protein (PMID 16648137)
- the compound binds to and results in increased activity of ADRB1 protein mutant form (PMID 16648137)
- the compound inhibits the reaction [cyanopindolol binds to ADRB1 protein] (PMID 14730417)
- the compound binds to and results in increased activity of ADRB2 protein (PMID 14730417, 16648137)
- [the compound binds to and results in increased activity of ADRB2 protein] which results in increased abundance of Cyclic AMP (PMID 14730417)
- the compound inhibits the reaction [cyanopindolol binds to ADRB2 protein] (PMID 14730417)
- the compound binds to and results in increased activity of ADRB3 protein (PMID 14730417, 16648137)
- [the compound binds to and results in increased activity of ADRB3 protein] which results in increased abundance of Cyclic AMP (PMID 14730417)
- the compound inhibits the reaction [cyanopindolol binds to ADRB3 protein] (PMID 14730417)

Compound: broxaterol (MeSH C045916)
